Reaction: 1,2-Diacyl-sn-glycerol(18:0/18:2(9Z,12Z)) (MNXM1091535) + phosphate (MNXM9) = 1-octadecanoyl-2-9,12-octadecadienoyl-sn-glycerol-3-phosphate (MNXM1093547) + H2O (WATER)
Not balanced or not checked.
Compounds:
- 1,2-Diacyl-sn-glycerol(18:0/18:2(9Z,12Z)) (MNXM1091535; biggM:12dgr180182n6)
- phosphate (MNXM9; chebi:43474), HO4P, charge -2, SMILES [H]OP(=O)([O-])[O-]
- 1-octadecanoyl-2-9,12-octadecadienoyl-sn-glycerol-3-phosphate (MNXM1093547; biggM:pa180182n6)
- H2O (WATER; mnx:WATER), H2O, charge 0, SMILES [H]O[H]

The same reaction in each source database:
- BiGG: Phosphate + 1,2-Diacyl-sn-glycerol(18:0/18:2(9Z,12Z)) = H2O H2O + 1-octadecanoyl-2-9,12-octadecadienoyl-sn-glycerol-3-phosphate

Names: Phosphatidate phosphatase(18:0/18:2(9Z,12Z))

Source identifiers: BiGG PAPA_STC_LNA_c
MetaNetX MNXR160303
